NirN (nirN, PA0509)

Organism: Pseudomonas aeruginosa PAO1
Location: Periplasmic
General function: heme biosynthetic process
Specific function: protein binding, electron carrier activity, heme binding

Gene Ontology:
Function: protein binding; electron carrier activity; heme binding
Process: heme biosynthetic process